CTBP2 (Homo sapiens): relations recorded in Comparative Toxicogenomics Database
This database curates links between chemicals and genes. Its gene-to-gene pairs are inferred by rule, often only because both genes are linked to the same chemical, so the cited papers may not show a direct effect.

CTBP2 has its expression controlled by INS [PMID 28628672]; NOG [PMID 27188386].
CTBP2 has its state changed by AQP7 [PMID 11972053, 32406909]; AQP9 [PMID 11972053, 19341753, 32406909]; AS3MT [PMID 28537708, 32406909]; CTSL [PMID 23968587, 32406909]; DEK [PMID 18184656, 28558019]; GSTO1 [PMID 16930657, 32406909]; OGA; PNP [PMID 12928150, 19248796, 32406909]; SLCO1B1 [PMID 16479312, 32406909].
CTBP2 is affected by 2,3,7,8-tetrachlorodibenzodioxine [PMID 17101203, 33387578]; 3-isobutyl-1-methyl-7H-xanthine [PMID 28628672]; 4-methylthio-2-oxobutanoic acid [PMID 28414304]; 5-fluorouracil [PMID 16391804]; Aflatoxin B2 alpha [PMID 30157460]; Arsenic [PMID 25304211]; CGP 52608 [PMID 28238834]; Glyphosate [PMID 31295307]; Nor-9-carboxy-delta9-THC [PMID 30521419]; Selenium [PMID 19244175]; Vitamin E [PMID 19244175]; aflatoxin B1 [PMID 30157460]; aristolochic acid A [PMID 33212167]; arsenite(3-) [PMID 32406909]; asbestos [PMID 17297452]; benzo[a]pyrene [PMID 15034205, 20064835, 21871943, 22316170, 26238291, 27901495 and 3 more]; benzo[a]pyrene diol epoxide I [PMID 19150397, 20018196, 26238291]; benzo[e]pyrene [PMID 30157460]; bisphenol A [PMID 31601247, 37567409]; bisphenol F [PMID 28628672]; bucladesine [PMID 18184656]; carbamazepine [PMID 24752500]; copper(II) sulfate [PMID 19549813]; cyclosporin A [PMID 20106945, 27989131]; dexamethasone [PMID 28628672].
CTBP2 is affected by diclofenac [PMID 24752500]; dorsomorphin [PMID 27188386]; entinostat [PMID 26272509, 27188386]; enzyme inhibitor [PMID 23301498]; fulvestrant [PMID 31601247]; genistein [PMID 15256057]; gold molecular entity [PMID 34973136]; indometacin [PMID 28628672]; irinotecan [PMID 16391804, 18927307]; ivermectin [PMID 32959892]; menadione [PMID 20044591]; methapyrilene [PMID 30157460]; nickel atom [PMID 23195993]; ozone [PMID 35430440]; pyruvic acid [PMID 18184656]; sodium arsenite [PMID 28589171]; trichostatin A [PMID 24935251]; urethane [PMID 28818685]; valproic acid [PMID 24935251, 25979313, 28853863, 29154799, 29201983].
CTBP2 is in a complex with CTBP1 [PMID 12700765, 16287852]; CYP17A1; G3BP1; RORA.